Panx3 (MGI:MGI:1918881)
GO-CAM causal activity model. Organism: Mus musculus.

Other statements:
- Panx3 (located in plasma membrane) [direct assay: PMID 20086016]